Pathway: dUMP biosynthesis
Organism: Polynucleobacter necessarius subsp. necessarius (strain STIR1)

Class: Pyrimidine metabolism

Sub-pathway: dUMP from dCTP (dUTP route)
Step 2 of 2: Deoxyuridine 5'-triphosphate nucleotidohydrolase, gene dut (Pnec_1461), UniProt B1XW28, EC 3.6.1.23
  dUTP + H2O = dUMP + diphosphate + H(+) [RHEA:10248]
  Cofactors: Mg(2+)
  Function: This enzyme is involved in nucleotide metabolism: it produces dUMP, the immediate precursor of thymidine nucleotides and it decreases the intracellular concentration of dUTP so that uracil cannot be incorporated into DNA.
  Evidence for the pathway: by sequence model
